piperlactam S
Homo sapiens, Comparative Toxicogenomics Database, MeSH C415282

Effects on cell and tissue processes:
- piperlactam S inhibits the reaction [Tetradecanoylphorbol Acetate results in increased positive regulation of reactive oxygen species biosynthetic process], in Neutrophils (PMID 16724856)
